Relations of Homo sapiens ORC1 in Comparative Toxicogenomics Database, through Pathway Commons

ORC1 is affected by (-)-demecolcine [PMID 23649840]; 17beta-estradiol [PMID 19167446, 32145629]; 2,3,7,8-tetrachlorodibenzodioxine [PMID 16962184, 22574217, 26159488]; 2-palmitoylglycerol [PMID 37199045]; Copper [PMID 20971185]; Dasatinib [PMID 20579391]; Enterolactone [PMID 19167446]; FR900359 [PMID 37730182]; GW 3965 [PMID 31437187]; GW 4064 [PMID 31437187]; Glyphosate [PMID 31295307]; Lasiocarpine [PMID 32234424]; MeIQx [PMID 20816883]; N(alpha)-methyl-L-tryptophan [PMID 31054353]; N-methyl-4-phenylpyridinium [PMID 24810058]; Resveratrol [PMID 19167446]; aflatoxin B1 [PMID 22100608, 30157460]; all-trans-retinoic acid [PMID 21934132, 33167477]; aristolochic acid A [PMID 33212167]; azathioprine [PMID 22623647]; benzene [PMID 16188086]; benzo[a]pyrene [PMID 20713471, 32234424]; benzo[a]pyrene diol epoxide I [PMID 20382639]; benzo[e]pyrene [PMID 30157460]; bisphenol A [PMID 21786754, 25181051, 26063408, 29275510, 30903817, 32156529].
ORC1 is affected by caffeine [PMID 35688186]; calcitriol [PMID 21592394]; cannabidiol [PMID 33244087, 36519830]; chlorpromazine [PMID 15924885]; cisplatin [PMID 27594783]; cosmetic [PMID 33325755]; coumarin [PMID 35688186]; coumestrol [PMID 19167446]; cyclosporin A [PMID 19159671, 20106945, 21632981, 25562108]; dicrotophos [PMID 28302478]; dioxygen [PMID 26516004]; endosulfan [PMID 26159488]; flame retardant [PMID 33325755]; methamphetamine [PMID 25290377]; methapyrilene [PMID 30157460]; methyl methanesulfonate [PMID 23649840]; niclosamide [PMID 28284560, 36318118]; perfluorooctanoic acid [PMID 33325755, 36326898]; phytoestrogen [PMID 33325755]; plasticiser [PMID 33325755]; propanal [PMID 26079696]; quercetin [PMID 21632981]; silicon dioxide [PMID 23806026]; sodium arsenite [PMID 28595984, 29361514, 34032870]; sunitinib [PMID 31533062].
ORC1 is affected by testosterone [PMID 21592394]; troglitazone [PMID 19140230]; urethane [PMID 28818685].